BQ 22-708
Homo sapiens, Comparative Toxicogenomics Database, MeSH C014926

Effects on cell and tissue processes:
- BQ 22-708 results in decreased regulation of blood pressure, in Cardiovascular System (PMID 2873966)
